Text mining of the figure suggests these Homo sapiens genes: CAPG, CD46, IGBP1, TBPL1, VPS39, CRIP3, KAT5, METTL8, ITFG1, TIPRL

Caption: The chemotaxis pathway of R. sphaeroides. The currently known localisation and connectivity of the chemotaxis pathway in R. sphaeroides is shown. The localisation of the two signalling clusters, one at the pole and one in the cytoplasm was determined by GFP fusions and immunoflouresence []. The remaining connectivities, was determined be in vitro phosphotransfer measurements and by mutant data [,]. It is currently unknown what role CheY3 and CheY4 perform in the system.
Paper: A model invalidation-based approach for elucidating biological signalling pathways, applied to the chemotaxis pathway in R. sphaeroides. Mark AJ Roberts, et al. BMC Syst Biol. 2009;3:105-105. PMC2783038, F1
Pathway figure: The chemotaxis pathway of R
